# SHC1
Organism: Homo sapiens
Modification: phosphorylation
Protein name: SHC-transforming protein 1

Substrates and sites (the sources may list a subunit or partner of the modifying enzyme):
1. ZAP70: Tyr167 [KEA; PMID 7961936, 9685404]; Tyr474 [HPRD, KEA, PhosphoSite, phosphoELM; PMID 7961936, 9685404]